MSX2: innate immunity interactions
Curated in InnateDB. Organism: Homo sapiens.

DLX3 interacts with MSX2 (physical association; MSX2 dna). chromatin immunoprecipitation assay, epidermal cell, foreskin keratinocyte cell line, PMID 28186503